propionylcarnitine
Rattus norvegicus, Comparative Toxicogenomics Database, MeSH C003223

Effects on cell and tissue processes:
- propionylcarnitine inhibits the reaction [amyloid beta-protein (1-42) results in increased apoptotic process], in Hippocampus, Neurons, Cells, Cultured (PMID 34164711)
- [Amiodarone affects carnitine metabolic process] which results in decreased abundance of propionylcarnitine, in Serum (PMID 32084307)
- [Amiodarone affects carnitine metabolic process] which results in increased abundance of propionylcarnitine, in Liver (PMID 32084307)
- [Cisplatin affects carnitine metabolic process] which results in decreased abundance of propionylcarnitine, in Serum (PMID 39182635)
- [colistinmethanesulfonic acid affects carnitine metabolic process] which affects the abundance of propionylcarnitine, in Kidney (PMID 35189178)
- [colistinmethanesulfonic acid affects carnitine metabolic process] which results in increased abundance of propionylcarnitine, in Liver (PMID 35189178)
- propionylcarnitine inhibits the reaction [amyloid beta-protein (1-42) results in decreased cellular metabolic process], in Hippocampus, Neurons, Cells, Cultured (PMID 34164711)
- propionylcarnitine inhibits the reaction [amyloid beta-protein (1-42) results in increased mitochondrion], in Hippocampus, Neurons, Cells, Cultured, Mitochondria (PMID 34164711)
- propionylcarnitine inhibits the reaction [amyloid beta-protein (1-42) affects mitochondrion organization], in Hippocampus, Neurons, Cells, Cultured, Mitochondria (PMID 34164711)
- [Cisplatin affects regulation of metabolic process] which results in increased abundance of propionylcarnitine, in Kidney (PMID 31926187)
- propionylcarnitine inhibits the reaction [amyloid beta-protein (1-42) affects regulation of mitochondrial membrane potential], in Hippocampus, Neurons, Cells, Cultured, Mitochondria (PMID 34164711)
